MNXR142890: Exchange of 3-Ketolactose

Reaction: 3'-ketolactose [side 1] = 3'-ketolactose [side 2]
Mass and charge balanced. Transport between compartments.
Compounds:
- 3'-ketolactose (MNXM1104439; chebi:27571), C12H20O11, charge 0, SMILES O=C1[C@@H](O)[C@H](O[C@H]2[C@H](O)[C@@H](O)[C@H](O)O[C@@H]2CO)O[C@H](CO)[C@@H]1O

The same reaction in each source database:
- BiGG EX_HC01446_e (Exchange of 3-Ketolactose): 3-Ketolactose [model boundary] = 3-Ketolactose [extracellular]
